Organism: Thermoplasma volcanium (strain ATCC 51530 / DSM 4299 / JCM 9571 / NBRC 15438 / GSS1)

Sub-pathway: D-glycero-alpha-D-manno-heptose 7-phosphate and D-glycero-beta-D-manno-heptose 7-phosphate from sedoheptulose 7-phosphate
Step 1 of 1: Probable phosphoheptose isomerase, gene gmhA (TV0985), UniProt Q97A25, EC 5.3.1.28
  2 D-sedoheptulose 7-phosphate = D-glycero-alpha-D-manno-heptose 7-phosphate + D-glycero-beta-D-manno-heptose 7-phosphate [RHEA:27489]
  Cofactors: Zn(2+)
  Location: Cytoplasm
  Evidence for the pathway: by sequence model

Pathway: D-glycero-D-manno-heptose 7-phosphate biosynthesis (carbohydrate biosynthesis) in Thermoplasma volcanium (strain ATCC 51530 / DSM 4299 / JCM 9571 / NBRC 15438 / GSS1).
